Text mining of the figure suggests these Homo sapiens genes: PTEN, PDK1, BAD

Caption: Interplay between Ras/Erk pathway and PI3K/Akt pathway in terms of cell cycle regulation. Green arrow indicates stimulation and red line indicates inhibition. Bottom box listed cell cycle related protein regulated by both signaling pathways.
Paper: Regulation of Cell Cycle Progression by Growth Factor-Induced Cell Signaling. Zhixiang Wang. Cells. 2021 Dec;10(12):3327. PMC8699227, F8
Pathway figure: Cell Cycle Progression by Growth Factor-Induced Cell Signaling
